Nicotinate phosphoribosyltransferase (pncB, b0931, UniProt P18133); also called NAPRTase

Organism: Escherichia coli K-12 MG1655
EC: 6.3.4.21
Location: Cytoplasm
General function: Involved in nicotinate phosphoribosyltransferase activity
Specific function: Nicotinate D-ribonucleotide + diphosphate = nicotinate + 5-phospho-alpha-D-ribose 1-diphosphate

Reactions:
Nicotinic acid + Water + Adenosine triphosphate + Phosphoribosyl pyrophosphate => Phosphate + Adenosine diphosphate + Pyrophosphate + nicotinate beta-D-ribonucleotide + ADP + Nicotinamide ribotide

Pathways:
Nicotinate and nicotinamide metabolism (ec00760)

Metabolites:
Adenosine triphosphate; ADP; Hydrogen ion; Nicotinamide ribotide; Nicotinic acid; Phosphate; Phosphoribosyl pyrophosphate; Pyrophosphate; Water

Gene Ontology:
Component: cell part; cytoplasm; intracellular part
Function: catalytic activity; nicotinate phosphoribosyltransferase activity; transferase activity; transferase activity, transferring glycosyl groups; transferase activity, transferring pentosyl groups
Process: cellular metabolic process; cellular nitrogen compound metabolic process; coenzyme biosynthetic process; coenzyme metabolic process; cofactor metabolic process; metabolic process; NAD biosynthetic process; nicotinamide nucleotide biosynthetic process; nicotinate nucleotide biosynthetic process; nitrogen compound metabolic process; nucleobase, nucleoside and nucleotide metabolic process; nucleobase, nucleoside, nucleotide and nucleic acid metabolic process; nucleoside phosphate metabolic process; nucleotide biosynthetic process; nucleotide metabolic process; pyridine nucleotide biosynthetic process

References:
PMID 9278503, PMID 16738553, PMID 8905232, PMID 2211655